MNXR191408: 2-methylpropan-1-amine,FADH2:O2 N-oxidoreductase

Reaction: FADH2 + H(+) + 2-methylpropan-1-amine + O2 = FAD + N-(2-methylpropyl)hydroxylamine + H2O
Mass and charge balanced.
Compounds:
- FADH2 (MNXM1105762; chebi:58307), C27H33N9O15P2, charge -2, SMILES CC1=CC2=C(C=C1C)N(C[C@H](O)[C@H](O)[C@H](O)COP(=O)([O-])OP(=O)([O-])OC[C@H]1O[C@@H](N3C=NC4=C3N=CN=C4N)[C@H](O)[C@@H]1O)C1=C(N2)C(=O)NC(=O)N1
- H(+) (MNXM1; mnx:PROTON), H, charge 1, SMILES [H+]
- 2-methylpropan-1-amine (MNXM3816; chebi:57601), C4H12N, charge 1, SMILES CC(C)C[NH3+]
- O2 (MNXM735438; chebi:15379), O2, charge 0, SMILES O=O
- FAD (MNXM1364149; chebi:57692), C27H33N9O15P2, charge 0, SMILES CC1=CC2=C(C=C1C)N(C[C@H](O)[C@H](O)[C@H](O)COP(=O)(O)OP(=O)(O)OC[C@H]1O[C@@H](N3C=NC4=C3N=CN=C4N)[C@H](O)[C@@H]1O)C1=NC(=O)NC(=O)C1=N2
- N-(2-methylpropyl)hydroxylamine (MNXM98604; chebi:131928), C4H11NO, charge 0, SMILES CC(C)CNO
- H2O (WATER; mnx:WATER), H2O, charge 0, SMILES [H]O[H]
EC numbers: 1.14.14.30 (isobutylamine N-monooxygenase)

The same reaction in each source database:
- KEGG R11403 (2-methylpropan-1-amine,FADH2:O2 N-oxidoreductase): 2-Methylpropanamine + FADH2 + Oxygen <=> N-(2-Methylpropanyl)hydroxylamine + FAD + H2O
- MetaCyc RXN-13669: 2-methylpropan-1-amine + dioxygen + FADH2 => N-(2-methylpropyl)hydroxylamine + H2O + FAD + 2 H+
- Rhea 48864: 2-methylpropan-1-amine + FADH2 + O2 = N-(2-methylpropyl)hydroxylamine + FAD + H2O + 2 H(+)
- ModelSEED rxn41338: O2 + FADH2 + Isobutylamine = H2O + FAD + H+ + N-(2-methylpropyl)hydroxylamine
